Pathway figure: Biology of ICOS in the tumour microenvironment
Paper: The rationale behind targeting the ICOS-ICOS ligand costimulatory pathway in cancer immunotherapy. Cinzia Solinas, et al. ESMO Open. 2020;5(1):e000544. PMC7003380, F1
Text mining of the figure suggests these Homo sapiens genes: APC, ICOS, FOXP3, CTLA4, TH

Caption: Biology of ICOS in the tumour microenvironment. ICOS is expressed by different T lymphocyte subpopulations, comprising CD8+ cytotoxic T lymphocytes (CTL), CD4+ helper T cells (Th), including Th1, Th2, Th17 and follicular helper T (Tfh) cells and CD4+ FoxP3+regulatory T cells (Tregs). Its main ligand, ICOSL is expressed by antigen-presenting cells (APCs, including B lymphocytes) and by somatic (including tumour) cells. The interaction between ICOS and ICOSL has agonistic/stimulating activities, promoting an antitumour response by Th1, CTL and Tfh and of a protumour response mediated by Tregs and Th2 in the tumour microenvironment. Figure represents the crosstalk between ICOS+ T cell subsets and ICOSL-expressing cells and the effects of ICOS/ICOSL interaction. In red: protumour activities or effects; in blue: antitumour activities or effects.
